Reaction: (8Z,11Z,14Z,17Z)-eicosatetraenoyl-CoA + 2 FERROCYTOCHROME-B5 + O2 = (5Z,8Z,11Z,14Z,17Z)-eicosapentaenoyl-CoA + 2 FERRICYTOCHROME-B5 + 2 H2O
Not balanced or not checked.
Compounds:
- (8Z,11Z,14Z,17Z)-eicosatetraenoyl-CoA (MNXM1104574; chebi:74265), C41H62N7O17P3S, charge -4, SMILES CC/C=C\C/C=C\C/C=C\C/C=C\CCCCCCC(=O)SCCNC(=O)CCNC(=O)[C@H](O)C(C)(C)COP(=O)([O-])OP(=O)([O-])OC[C@H]1O[C@@H](N2C=NC3=C2N=CN=C3N)[C@H](O)[C@@H]1OP(=O)([O-])[O-]
- FERROCYTOCHROME-B5 (MNXM726613; seedM:cpd27031), C34H30FeN4O4*, charge -2, SMILES [*][Fe-2]123N4C5=CC6=C(C=C)C(C)=C(C=C7C(C)=C(CCC(=O)[O-])C(=[N+]71)[CH+]C1=C(CCC(=O)[O-])C(C)=C(C=C4C(C=C)=C5C)N12)N63
- O2 (MNXM735438; chebi:15379), O2, charge 0, SMILES O=O
- (5Z,8Z,11Z,14Z,17Z)-eicosapentaenoyl-CoA (MNXM1105681; chebi:73862), C41H60N7O17P3S, charge -4, SMILES CC/C=C\C/C=C\C/C=C\C/C=C\C/C=C\CCCC(=O)SCCNC(=O)CCNC(=O)[C@H](O)C(C)(C)COP(=O)([O-])OP(=O)([O-])OC[C@H]1O[C@@H](N2C=NC3=C2N=CN=C3N)[C@H](O)[C@@H]1OP(=O)([O-])[O-]
- FERRICYTOCHROME-B5 (MNXM726595; seedM:cpd27029), C34H30FeN4O4*, charge -1, SMILES [*][Fe-]123N4C5=CC6=C(C=C)C(C)=C(C=C7C(C)=C(CCC(=O)[O-])C(=[N+]71)[CH+]C1=C(CCC(=O)[O-])C(C)=C(C=C4C(C=C)=C5C)N12)N63
- H2O (WATER; mnx:WATER), H2O, charge 0, SMILES [H]O[H]

The same reaction in each source database:
- ModelSEED: O2 + 2 H+ + (8Z,11Z,14Z,17Z)-Icosatetraenoyl-CoA + 2 FERROCYTOCHROME-B5 = 2 H2O + eicosapentaenoyl CoA + 2 FERRICYTOCHROME-B5

Names: eicosatetraenoyl-CoA delta5 desaturase

Source identifiers: ModelSEED rxn47257
MetaNetX MNXR187353
